Organism: Mus musculus
Source: TRRUST v2
Content: regulatory links found by sentence-based text mining and checked by hand

Targets, direction not stated (1):
- Hand2 (heart and neural crest derivatives expressed 2): PMID 11923873

Transcription factor: Smyd1 (SET and MYND domain containing 1)
